Reaction: (R)-pantoate:NADP+ 2-oxidoreductase
KEGG reaction R02472

## Equation
(R)-Pantoate + NADP+ <=> 2-Dehydropantoate + NADPH + H+

## Compounds
  NADPH (C00005, C21H30N7O17P3)
  NADP+ (C00006, C21H29N7O17P3)
  H+ (C00080, H)
  (R)-Pantoate (C00522, C6H12O4)
  2-Dehydropantoate (C00966, C6H10O4)

## Substrate-product pairs
  NADPH / NADP+ (RC00001)
  (R)-Pantoate / 2-Dehydropantoate (RC00726)

## Pathways
  Pantothenate and CoA biosynthesis (map00770)
  Metabolic pathways (map01100)
  Biosynthesis of secondary metabolites (map01110)
  Biosynthesis of cofactors (map01240)

## Modules
  Pantothenate biosynthesis, valine/L-aspartate => pantothenate (M00119)
  Pantothenate biosynthesis, 2-oxoisovalerate/spermine => pantothenate (M00913)
  Coenzyme A biosynthesis, archaea, 2-oxoisovalerate => 4-phosphopantoate => CoA (M00914)

## Enzymes
  2-dehydropantoate 2-reductase (EC 1.1.1.169)

## Orthologs
  2-dehydropantoate 2-reductase (panE, apbA, K00077): budding yeast PAN5; E. coli panE
  2-dehydropantoate 2-reductase (panG, K24263)

## Cross-references
  RHEA: 16236
